ICMT: pathway-derived functional interactions
Reactome functional interaction network. Organism: Homo sapiens.

ICMT is functionally linked, without direction, to [catalysis, inhibition] HRAS, KRAS, NRAS.